Ortholog: motilin receptor
KEGG ortholog K05266
Symbol: MLNR

Pathways:
* Neuroactive ligand-receptor interaction (map04080)
* Hormone signaling (map04081)

Functional classification:
* KEGG Orthology (KO) > Brite Hierarchies > Protein families: signaling and cellular processes > G protein-coupled receptors
* G protein-coupled receptors > Rhodopsin family > Peptide > Motilin

Genes in model organisms:
* Homo sapiens (human): MLNR
* Danio rerio (zebrafish): mlnr

References:
* Feighner SD et al. Receptor for motilin identified in the human gastrointestinal system. Science 284:2184-8 (1999) doi:10.1126/science.284.5423.2184
